Pathway figure: Histone methyltransferases and demethylases are involved in tumor angiogenesis
Paper: Histone methylation and vascular biology. Xiang Wei, et al. Clin Epigenetics. 2020;12:30. PMC7027016, F7
Text mining of the figure suggests these Homo sapiens genes: HIF1A, MTA1, SETD3, FOXM1, VEGFA, DOT1L, GATA1, EZH2, MMP2, SMYD3

Caption: Histone methyltransferases and demethylases are involved in tumor angiogenesis. HIF signaling pathway and VEGFA signaling pathway play a central role in tumor angiogenesis. LSD1 and G9a could promote HIF1α expression and increase its stability, which subsequently accelerates VEGFA and its downstream genes expression, and activates VEGFA signaling pathway to regulate tumor angiogenesis. In addition, EZH2, DOT1L, SMYD3, SETD3 and SET7 are also involved in regulating VEGFA expression or VEGFA signaling pathway during tumor angiogenesis
